Relations of Homo sapiens STAT1 in PhosphoSitePlus, through Pathway Commons

STAT1 has its phosphorylation controlled by CDK8 [PMID 7543024, 9153303, 10542198, 10645003, 10748192, 10792030 and 92 more]; CSNK2A1 [PMID 7543024, 9153303, 10542198, 10645003, 10748192, 10792030 and 92 more]; FGFR3 [PMID 8197134, 9153303, 9724754, 10542198, 10645003, 10748192 and 131 more]; IKBKB [PMID 9153303, 27251275, 32209697]; JAK1 [PMID 1281555, 7510216, 7514165, 7537214, 7544001, 7690989 and 154 more]; JAK2 [PMID 1281555, 7514165, 7537214, 7690989, 8156998, 8164674 and 158 more]; JAK3 [PMID 7544001, 7719937, 8197134, 9153303, 9724754, 10542198 and 135 more]; MAPK14 [PMID 7543024, 9153303, 10201984, 10542198, 10645003, 10748192 and 93 more]; MAPK3 [PMID 7543024, 9153303, 10542198, 10645003, 10748192, 10792030 and 92 more]; PRKCD [PMID 7543024, 9153303, 10542198, 10645003, 10748192, 10792030 and 93 more]; SRC [PMID 8197134, 9153303, 9724754, 10542198, 10645003, 10748192 and 131 more]; SYK [PMID 8197134, 9153303, 9724754, 10542198, 10645003, 10748192 and 131 more]; TYK2 [PMID 7510216, 8197134, 9153303, 9454765, 9724754, 10201984 and 147 more].
STAT1 has its state changed by FGFR3 [PMID 8197134, 9153303, 9724754, 10542198, 10645003, 10748192 and 133 more]; JAK1 [PMID 1281555, 7510216, 7512451, 7514165, 7521688, 7537214 and 183 more]; JAK2 [PMID 1281555, 7510216, 7512451, 7514165, 7521688, 7537214 and 187 more]; MAPK3 [PMID 7543024, 9153303, 10542198, 10645003, 10748192, 10792030 and 92 more]; SRC [PMID 8197134, 9153303, 9355737, 9724754, 10358045, 10542198 and 142 more]; SYK [PMID 7521688, 8197134, 8977235, 9153303, 9226159, 9724754 and 137 more]; TYK2 [PMID 7510216, 7512451, 7521688, 8140422, 8197134, 8232552 and 170 more].